Reaction: 3'-Phosphoadenylyl sulfate + Amine <-> Adenosine 3',5'-bisphosphate + Sulfamate (SABIO-RK)
KEGG Reaction: R02809